EC 2.7.1.153: phosphatidylinositol-4,5-bisphosphate 3-kinase

Other names: type I phosphoinositide 3-kinase
Class: Transferases (EC 2.-.-.-) > Transferring phosphorus-containing groups (EC 2.7.-.-) > Phosphotransferases with an alcohol group as acceptor (EC 2.7.1.-)
Reaction catalysed:
- a 1,2-diacyl-sn-glycero-3-phospho-(1D-myo-inositol-4,5-bisphosphate) + ATP = a 1,2-diacyl-sn-glycero-3-phospho-(1D-myo-inositol-3,4,5-trisphosphate) + ADP + H(+)
Rhea reactions: a 1,2-diacyl-sn-glycero-3-phospho-(1D-myo-inositol-4,5-bisphosphate) + ATP = a 1,2-diacyl-sn-glycero-3-phospho-(1D-myo-inositol-3,4,5-trisphosphate) + ADP + H(+) (RHEA:21292)
Comments:
- This enzyme also catalyzes the phosphorylation of PtdIns4P to PtdIns(3,4)P2, and of PtdIns to PtdIns3P.
Cofactors recorded on its proteins: Mg(2+) (6), Ca(2+) (3)
Pathways recorded on its proteins:
- Phospholipid metabolism; phosphatidylinositol phosphate biosynthesis (12)
- Phospholipid metabolism; phosphatidylinositol metabolism (3)

Swiss-Prot proteins (18 in 6 organisms):
- Bos taurus (Bovine): PIK3CA (P32871)
- Homo sapiens (Human): IPMK (Q8NFU5), PIK3C2A (O00443), PIK3CA (P42336), PIK3CB (P42338), PIK3CD (O00329), PIK3CG (P48736)
- Mus musculus (Mouse): Ipmk (Q7TT16), Pik3c2a (Q61194), Pik3ca (P42337), Pik3cb (Q8BTI9), Pik3cd (O35904), Pik3cg (Q9JHG7)
- Pongo abelii (Sumatran orangutan) (Pongo pygmaeus abelii): PIK3C2A (Q5RAY1)
- Rattus norvegicus (Rat): Ipmk (Q99NI4), Pik3ca (A0A0G2K344), Pik3cb (Q9Z1L0)
- Sus scrofa (Pig): PIK3CG (O02697)
